Fas
Class: catalytic receptor
Family: Tumour necrosis factor (TNF) receptor family
Genes: human FAS; mouse Fas; rat Fas

Ligands:
Endogenous: Fas ligand [FASLG] (non-selective; human)

Rank order of potency: FADD (Human)